RPS3A (ribosomal protein S3A)
Signalling relations curated in SPIKE. Organism: Homo sapiens.

- Member of: 40S ribosomal complex (complex); Ribosomal proteins (family)
- Interacts with: ASF1B (Y2H) [PMID 17145710, 17353931]; HSP90AA1 (IP) [PMID 16169070]; CSH1 (Y2H) [PMID 17145710]; HSP90AB1 (Y2H) [PMID 16263121, 17145710]; GORASP2 (IP) [PMID 16713569]; CNBP (Y2H) [PMID 17145710, 17353931]; CCDC50 (IP) [PMID 16169070]; SGK1 (Y2H) [PMID 17145710, 17353931]; MPDU1 (Y2H) [PMID 17145710, 17353931]; TOE1 (IP) [PMID 16169070]; DHRS2 (Y2H) [PMID 17145710]; SAP18 (IP) [PMID 16169070]; IKBKE (Y2H) [PMID 17145710, 17353931]; PINX1 (IP) [PMID 17353931]; SOD2 (IP) [PMID 16169070]; STAU1 (Y2H) [PMID 17145710]; PSMD6 (Y2H) [PMID 17145710, 17353931]; ACTB (Y2H) [PMID 17145710]; NFKB2 (Y2H) [PMID 14743216, 17145710]; TRAF6 (Y2H) [PMID 17145710, 17353931]; DDIT3 (IP) [PMID 16189514]; MCC (Y2H) [PMID 17145710]; LYAR (IP) [PMID 17353931]; DDX56 (IP) [PMID 17353931]; MAP4K4 [PMID 14743216]
- Interacts with: CHN1 (IP) [PMID 16169070]; EDEM2 (IP) [PMID 16169070]; EPB41 (Y2H) [PMID 17145710, 17353931]; FTSJ1 (Y2H) [PMID 17145710, 17353931]; GRB2 (Y2H) [PMID 17145710]; IKBKG (Y2H) [PMID 14743216, 17145710]; MAP3K14 (Y2H) [PMID 14743216, 17145710]; MAGEB2 (Y2H) [PMID 17145710, 17353931]; ATF7IP (Y2H) [PMID 15231748]; DDX21 (IP) [PMID 17353931]; EIF1B (Y2H) [PMID 17145710, 17353931]